Thiophenes
organism not stated, Comparative Toxicogenomics Database, MeSH D013876

Thiophenes results in decreased activity of protein:
- CES1 (PMID 21049984)
- IKBKB (PMID 23906629)

Thiophenes analog results in decreased activity of protein:
- ACHE (PMID 30537031)

Thiophenes analog binds to protein:
- OPRK1 (PMID 1846919)

Interactions in context:
- [Thiophenes results in decreased activity of CES1 protein] which results in decreased hydrolysis of Dinoprost (PMID 21049984)
- [Thiophenes results in decreased activity of CES1 protein] which results in decreased hydrolysis of glyceryl 2-arachidonate (PMID 21049984)
- [Thiophenes results in decreased activity of CES1 protein] which results in decreased hydrolysis of prostaglandin E2 glyceryl ester (PMID 21049984)
